Revealing the Antiepileptic Effect of Alpha-Asaronol on Pentylenetetrazole-Induced Seizure Rats Using NMR-Based Metabolomics
Revealing the Antiepileptic Effect of α-Asaronol on Pentylenetetrazole-Induced Seizure Rats Using NMR-Based Metabolomics. Xue Zhao, et al. ACS Omega. 2022 Feb 22;7(7):6322-6334. PMC8867478, F5

Pathway impact analysis was associated with the treatment of α-asaronol (A) and four disrupted metabolic pathways (B) were visualized based on the impact values larger than 0.50, including alanine, aspartate, and glutamate metabolism (1); synthesis and degradation of ketone bodies (2); glutamine and glutamate metabolism (3); and glycine, serine, and threonine metabolism (4).
